MNXR194127: reaction in the MetaNetX namespace

Reaction: a beta-D-glucuronoside + UDP = UDP-alpha-D-glucuronate + alcohol glucuronate acceptor
Not balanced or not checked.

The same reaction in each source database:
- Rhea 63692: alcohol glucuronate acceptor + UDP-alpha-D-glucuronate = a beta-D-glucuronoside + UDP + H(+)
